Dasiglucagon hydrochloride
KEGG drug D12314
Also called: Zegalogue (TN)

Properties:
Formula: C152H222N38O50. xHCl

Efficacy:
Antidiabetic, Antihypoglycemia, Glucagon receptor agonist

Diseases:
Diabetes mellitus

Targets:
GCGR

Pathways of the targets:
Neuroactive ligand-receptor interaction (hsa04080)
Glucagon signaling pathway (hsa04922)

Classification:
Anatomical Therapeutic Chemical (ATC) classification > H SYSTEMIC HORMONAL PREPARATIONS, EXCL. SEX HORMONES AND INSULINS > H04 PANCREATIC HORMONES > H04A GLYCOGENOLYTIC HORMONES > H04AA Glycogenolytic hormones > H04AA02 Dasiglucagon
USP drug classification > Blood Glucose Regulators > Glycemic Agents > Dasiglucagon
Target-based classification of drugs > G Protein-coupled receptors > Secretin receptor family > Glucagon > GCGR
New drug approvals in the USA [br08319.html] > New molecular entities and new therapeutic biological products
New drug approvals in Europe [br08329.html] > European public assessment reports (EPAR) authorised medicine
New drug approvals in the USA, Europe and Japan [br08328.html] > Approval dates by FDA, EMA and PMDA

Comment:
Glucagon analogue
Treatment of hypoglycemia in type 1 and type 2 diabetes patients
ATC code: H04AA02
Chemical structure group: DG03173
Product (DG03173): D12314<US>

Cross-references:
PubChem: 497620727
